4-chloro-3-hydroxybutyryl-CoA (cpd23528) in ModelSEED biochemistry

formula C25H37ClN7O18P3S, charge -4, mass 887.0; SMILES CC(C)(COP(=O)([O-])OP(=O)([O-])OC[C@H]1O[C@@H](n2cnc3c(N)ncnc32)[C@H](O)[C@@H]1OP(=O)([O-])[O-])[C@@H](O)C(=O)NCCC(=O)NCCSC(=O)C[C@H](O)CCl; InChIKey CWLUDLDKZXZJCX-VKBDFPRVSA-J

MetaCyc CPD-12679

Formed in:
- CoA + 5-chloro-4-hydroxy-2-oxopentanoate + Oxidized-ferredoxins <=> CO2 + H+ + 4-chloro-3-hydroxybutyryl-CoA + Reduced-ferredoxins (rxn22075, EC 4.1.1.-)
- CoA + 5-chloro-4-hydroxy-2-oxopentanoate + 2 Oxidized-ferredoxins <=> CO2 + H+ + 4-chloro-3-hydroxybutyryl-CoA + 2 Reduced-ferredoxins (rxn45089)
Consumed in:
- 4-chloro-3-hydroxybutyryl-CoA <=> H2O + 4-chloro-crotonyl-CoA (rxn22076, EC 4.2.1.-)